UDP-N-acetyl-alpha-D-glucosamine biosynthesis in Rhizobium etli (strain CIAT 652)

Class: Nucleotide-sugar biosynthesis

Sub-pathway: N-acetyl-alpha-D-glucosamine 1-phosphate from alpha-D-glucosamine 6-phosphate (route II)
Step 2 of 2: Bifunctional protein GlmU, gene glmU (RHECIAT_CH0002140), UniProt B3PZN3, EC 2.7.7.23, 2.3.1.157
  alpha-D-glucosamine 1-phosphate + acetyl-CoA = N-acetyl-alpha-D-glucosamine 1-phosphate + CoA + H(+) [RHEA:13725]
  N-acetyl-alpha-D-glucosamine 1-phosphate + UTP + H(+) = UDP-N-acetyl-alpha-D-glucosamine + diphosphate [RHEA:13509]
  Cofactors: Mg(2+)
  Location: Cytoplasm
  Function: Catalyzes the last two sequential reactions in the de novo biosynthetic pathway for UDP-N-acetylglucosamine (UDP-GlcNAc). The C-terminal domain catalyzes the transfer of acetyl group from acetyl coenzyme A to glucosamine-1-phosphate (GlcN-1-P) to produce N-acetylglucosamine-1-phosphate (GlcNAc-1-P), which is converted into UDP-GlcNAc by the transfer of uridine 5-monophosphate (from uridine 5-triphosphate), a reaction catalyzed by the N-terminal domain.
  Evidence for the pathway: by sequence model

Sub-pathway: UDP-N-acetyl-alpha-D-glucosamine from N-acetyl-alpha-D-glucosamine 1-phosphate
Step 1 of 1: Bifunctional protein GlmU, gene glmU (RHECIAT_CH0002140), UniProt B3PZN3, EC 2.7.7.23, 2.3.1.157
  alpha-D-glucosamine 1-phosphate + acetyl-CoA = N-acetyl-alpha-D-glucosamine 1-phosphate + CoA + H(+) [RHEA:13725]
  N-acetyl-alpha-D-glucosamine 1-phosphate + UTP + H(+) = UDP-N-acetyl-alpha-D-glucosamine + diphosphate [RHEA:13509]
  Cofactors: Mg(2+)
  Location: Cytoplasm
  Function: Catalyzes the last two sequential reactions in the de novo biosynthetic pathway for UDP-N-acetylglucosamine (UDP-GlcNAc). The C-terminal domain catalyzes the transfer of acetyl group from acetyl coenzyme A to glucosamine-1-phosphate (GlcN-1-P) to produce N-acetylglucosamine-1-phosphate (GlcNAc-1-P), which is converted into UDP-GlcNAc by the transfer of uridine 5-monophosphate (from uridine 5-triphosphate), a reaction catalyzed by the N-terminal domain.
  Evidence for the pathway: by sequence model
